# Linker for activation of T-cells family member 1 with Phosphate (Linker for activation of T-cells family member 1, LAT, UniProt O43561)

Organism: Homo sapiens
Cofactors: Phosphate

## Function
Required for TCR (T-cell antigen receptor)- and pre-TCR- mediated signaling, both in mature T-cells and during their development. Involved in FCGR3 (low affinity immunoglobulin gamma Fc region receptor III)-mediated signaling in natural killer cells and FCER1 (high affinity immunoglobulin epsilon receptor)-mediated signaling in mast cells. Couples activation of these receptors and their associated kinases with distal intracellular events such as mobilization of intracellular calcium stores, PKC activation, MAPK activation or cytoskeletal reorganization through the recruitment of PLCG1, GRB2, GRAP2, and other signaling molecules

## Regulation
Tyrosine-protein kinase ZAP-70 activates (+) Linker for activation of T-cells family member 1 with Phosphate
Linker for activation of T-cells family member 1 with Phosphate activates (+) SHC-transforming protein 1
Linker for activation of T-cells family member 1 with Phosphate activates (+) Growth factor receptor-bound protein 2
Linker for activation of T-cells family member 1 with Phosphate activates (+) Son of sevenless homolog 1
Linker for activation of T-cells family member 1 with Phosphate activates (+) 1-phosphatidylinositol 4,5-bisphosphate phosphodiesterase gamma-1 without zinc